Kinetic measurements of one enzymatic reaction
Penicillium amagasakiense: glucose oxidase (EC 1.1.3.4).
  forward direction; rate law Michaelis-Menten; recombinant; pH 6, 25 °C; Vmax 0.0031 ± 0.0001 mol s^-1 g^-1, kcat 401 s^-1, Km(D-Mannose) 0.106 ± 0.008 M, kcat/Km(D-Mannose) 3800 M^-1 s^-1

Reaction: O2 + D-Mannose <-> H2O2 + D-Mannono-1,5-lactone (SABIO-RK)